# RBFOX3
Organism: Homo sapiens
Identifier: A6NFN3
Protein name: RNA binding protein fox-1 homolog 3

Regulation collected from pathway and interaction resources:
1. NFIA (Nuclear factor 1 A-type) induces transcription of RBFOX3 [SIGNOR; PMID 31838646]
2. NFIB (Nuclear factor 1 B-type) induces transcription of RBFOX3 [SIGNOR; PMID 31838646]
3. NFIX (Nuclear factor 1 X-type) induces transcription of RBFOX3 [SIGNOR; PMID 31838646]
4. TAL1 (T-cell acute lymphocytic leukemia protein 1) induces transcription of RBFOX3 [HTRI, HTRIdb, DoRothEA confidence D; PMID 20028976]

Intercellular roles and location: intracellular